MNXR162171: Phospholipase D (18:0/22:6(4Z,7Z,10Z,13Z,16Z,19Z)) (phosphatidylcholine)

Reaction: 1-octadecanoyl-2-4,7,10,13,16,19-docosahexaenoyl-sn-glycerol-3-phosphate (MNXM1093552) + choline (MNXM90) = Phosphatidylcholine(18:0/22:6(4Z,7Z,10Z,13Z,16Z,19Z)) (MNXM1093761) + H2O (WATER)
Not balanced or not checked.
Compounds:
- 1-octadecanoyl-2-4,7,10,13,16,19-docosahexaenoyl-sn-glycerol-3-phosphate (MNXM1093552; biggM:pa180226n3)
- choline (MNXM90; chebi:15354), C5H14NO, charge 1, SMILES C[N+](C)(C)CCO
- Phosphatidylcholine(18:0/22:6(4Z,7Z,10Z,13Z,16Z,19Z)) (MNXM1093761; biggM:pc180226n3)
- H2O (WATER; mnx:WATER), H2O, charge 0, SMILES [H]O[H]

The same reaction in each source database:
- BiGG PLDPC_STC_DHA_c (Phospholipase D (18:0/22:6(4Z,7Z,10Z,13Z,16Z,19Z)) (phosphatidylcholine)): Choline C5H14NO + H+ + 1-octadecanoyl-2-4,7,10,13,16,19-docosahexaenoyl-sn-glycerol-3-phosphate = H2O H2O + Phosphatidylcholine(18:0/22:6(4Z,7Z,10Z,13Z,16Z,19Z))
